MNXR163965: reaction in the MetaNetX namespace

Reaction: a reduced flavin (MNXM728238) + O2 (MNXM735438) + a 12-oxojasmonyl-L-alpha-amino acid (MNXM742201) = an oxidized flavin (MNXM729100) + a 12-hydroxy-12-oxojasmonyl-L-alpha-amino acid (MNXM742202) + H2O (WATER)
Not balanced or not checked.
Compounds:
- a reduced flavin (MNXM728238; chebi:62787), C12H11N4O2*, charge 0, SMILES [*]N1C2=CC(C)=C(C)C=C2NC2=C1NC(=O)NC2=O
- O2 (MNXM735438; chebi:15379), O2, charge 0, SMILES O=O
- a 12-oxojasmonyl-L-alpha-amino acid (MNXM742201; chebi:138463), C14H17NO5*, charge -1, SMILES [*][C@H](NC(=O)CC1CCC(=O)C1C/C=C\CC=O)C(=O)[O-]
- an oxidized flavin (MNXM729100; chebi:60531), C12H8N4O2*, charge -1, SMILES [*]N1C2=CC(C)=C(C)C=C2N=C2C(=O)[N-]C(=O)N=C21
- a 12-hydroxy-12-oxojasmonyl-L-alpha-amino acid (MNXM742202; chebi:138464), C14H16NO6*, charge -2, SMILES [*][C@H](NC(=O)CC1CCC(=O)C1C/C=C\CC(=O)[O-])C(=O)[O-]
- H2O (WATER; mnx:WATER), H2O, charge 0, SMILES [H]O[H]

The same reaction in each source database:
- MetaCyc RXN-18492: a 12-oxojasmonoyl-L-amino acid + a reduced [NADPH-hemoprotein reductase] + dioxygen => a 12-hydroxy-12-oxojasmonoyl-L-amino acid + H2O + an oxidized [NADPH-hemoprotein reductase] + H+
